Reaction: 5 Glycyl-tRNA(Gly) + Undecaprenyl-diphospho-N-acetylmuramoyl-(N-acetylglucosamine)-L-alanyl-D-glutaminyl-L-lysyl-D-alanyl-D-alanine <-> 5 tRNA(Gly) + Undecaprenyl-diphospho-N-acetylmuramoyl-(N-acetylglucosamine)-L-alanyl-D-glutaminyl-L-lysyl-(glycyl)5-D-alanyl-D-alanine (SABIO-RK)